Caption: Illustration of platelet CD36 redox signaling in arterial thrombosis. Oxidized lipids are recognized by scavenger receptor CD36 on the platelet surface. CD36 signal transduction leads to H2O2 generation from NADPH oxidase. H2O2 promotes oxidative cysteine modification of cellular regulators of platelet activation, including SFK. Specifically, SFK cysteines undergo sulfenylation, which is a potential mechanism for activation of redox-sensitive MAPK ERK5. ERK5 links platelet CD36 signaling to 2 functional phenotypes: (1) platelet aggregation mediated by integrin αIIbβ3; and (2) procoagulant PSer externalization required for assembly of the prothrombinase complex to form fibrin from activated thrombin. The CD36 signaling pathway also cross talks with the collagen receptor GPVI pathway to augment PSer externalization. This redox-regulated CD36 signaling pathway promotes pathophysiologic thrombosis in dyslipidemia. In the absence of CD36 signaling, collagen-mediated GPVI activation promotes platelet integrin αIIbβ3 activation and procoagulant PSer externalization during thrombosis.
Paper: Cysteine sulfenylation by CD36 signaling promotes arterial thrombosis in dyslipidemia. Moua Yang, et al. Blood Adv. 2020 Sep 22;4(18):4494-4507. PMC7509873, Figure 7
Pathway figure: Illustration of platelet CD36 redox signaling in arterial thrombosis
